EC 1.14.99.48: heme oxygenase (staphylobilin-producing) (BRENDA)
Synonyms: haem oxidase, haem oxygenase, heme oxidase, heme oxygenase, heme oxygenase (decyclizing), heme oxygenase (staphylobilin-producing) 1, heme oxygenase (staphylobilin-producing) 2, isdG, isdI
MetaCyc pathways: heme degradation VI

Protein:
- Staphylococcus aureus [Matsui 2013, Conger 2017]
- isdG (A0A133QBY0); Staphylococcus lugdunensis, Staphylococcus lugdunensis N920143 [Haley 2011]
- isdG (A6QG37); Staphylococcus aureus, Staphylococcus aureus Newman [Reniere 2011]
- isdG (Q7A649); Staphylococcus aureus, Staphylococcus aureus N315 [Streit 2016]
- isdG (Q7A649), isdI (Q7A827) (isdG (Q7A649): isoform IsdG; isdI (Q7A827): isoform IsdI); Staphylococcus aureus, Staphylococcus aureus N315 [Skaar 2004, Lee 2008, Loutet 2013]
- isdG (Q7A649), isdI (Q7A827) (isdI (Q7A827): isoform IsdI); Staphylococcus aureus, Staphylococcus aureus N315 [Reniere 2008, Reniere 2010]
- isdG (Q8NX62); Staphylococcus aureus, Staphylococcus aureus MW2 [Lockhart 2015]
- isdG (Q8NX62) (isoform IsdG); Staphylococcus aureus MW2 [Wu 2005]
- isdG (Q8NX62), isdI (Q99X56) (isdG (Q8NX62): isoform IsdG; isdI (Q99X56): isoform IsdI); Staphylococcus aureus [Wu 2005]
- isdI (Q7A827); Staphylococcus aureus, Staphylococcus aureus N315 [Ukpabi 2012]
- isdI (Q99X56) (isoform IsdI); Staphylococcus aureus ATCC 700699 [Wu 2005]

Natural substrates and products:
- protoheme + 4 AH2 + 4 O2 -> 15-oxo-beta-bilirubin + Fe2+ + CO + 4 A + 4 H2O (product: enzyme cleaves the tetrapyrrol ring structure of heme in the presence of NADPH cytochrome P450 reductase, thereby releasing iron); Staphylococcus aureus, Staphylococcus aureus N315 [Skaar 2004]
- protoheme + 4 AH2 + 4 O2 -> 15-oxo-beta-bilirubin + Fe2+ + CO + 4 A + 4 H2O (product: product is a red-orange solid that becomes yellow when dissolved in dimethyl sulfoxide or water/acetonitrile. It is more polar than biliverdin and bilirubin); Staphylococcus aureus, Staphylococcus aureus N315 [Reniere 2010]
- protoheme + 4 AH2 + 4 O2 -> 15-oxo-beta-bilirubin + Fe2+ + CO + 4 A + 4 H2O oxidoreductase IruO, gene name NWMN2274, is the likely in vivo reductant required for heme degradation by . In the presence of NADPH and IruO, either IsdI or IsdG degrade bound heme 10fold more rapidly than with the chemical reductant ascorbic acid. The major heme degradation products are 5-oxo-delta-bilirubin and 15-oxo-beta-bilirubin, i.e. staphylobilins; Staphylococcus aureus [Loutet 2013]
- protoheme + 4 AH2 + 4 O2 -> 15-oxo-beta-bilirubin + Fe2+ + CO + 4 A + 4 H2O oxidoreductase IruO, gene name NWMN2274, is the likely in vivo reductant required for heme degradation by Staphylococcus aureus. In the presence of NADPH and IruO, either IsdI or IsdG degrade bound heme 10fold more rapidly than with the chemical reductant ascorbic acid. The major heme degradation products are 5-oxo-delta-bilirubin and 15-oxo-beta-bilirubin, i.e. staphylobilins; Staphylococcus aureus N315 [Loutet 2013]
- protoheme + 4 AH2 + 4 O2 -> 15-oxo-beta-bilirubin + Fe2+ + CO + 4 A + 4 H2O oxidoreductase IruO, gene name thatNWMN2274, is the likely in vivo reductant required for heme degradation by . In the presence of NADPH and IruO, either IsdI or IsdG degrade bound heme 10fold more rapidly than with the chemical reductant ascorbic acid. The major heme degradation products are 5-oxo-delta-bilirubin and 15-oxo-beta-bilirubin, i.e. staphylobilins; Staphylococcus aureus [Loutet 2013]
- protoheme + 4 AH2 + 4 O2 -> 15-oxo-beta-bilirubin + Fe2+ + CO + 4 A + 4 H2O oxidoreductase IruO, gene name thatNWMN2274, is the likely in vivo reductant required for heme degradation by Staphylococcus aureus. In the presence of NADPH and IruO, either IsdI or IsdG degrade bound heme 10fold more rapidly than with the chemical reductant ascorbic acid. The major heme degradation products are 5-oxo-delta-bilirubin and 15-oxo-beta-bilirubin, i.e. staphylobilins; Staphylococcus aureus N315 [Loutet 2013]
- protoheme + 4 AH2 + 4 O2 -> 5-oxo-delta-bilirubin + Fe2+ + CO + 4 A + 4 H2O (product: enzyme cleaves the tetrapyrrol ring structure of heme in the presence of NADPH cytochrome P450 reductase, thereby releasing iron); Staphylococcus aureus, Staphylococcus aureus N315 [Skaar 2004]
- protoheme + 4 AH2 + 4 O2 -> 5-oxo-delta-bilirubin + Fe2+ + CO + 4 A + 4 H2O (product: product is a red-orange solid that becomes yellow when dissolved in dimethyl sulfoxide or water/acetonitrile. It is more polar than biliverdin and bilirubin); Staphylococcus aureus, Staphylococcus aureus N315 [Reniere 2010]
- protoheme + 4 AH2 + 4 O2 -> 5-oxo-delta-bilirubin + Fe2+ + CO + 4 A + 4 H2O oxidoreductase IruO, gene name NWMN2274, is the likely in vivo reductant required for heme degradation by . In the presence of NADPH and IruO, either IsdI or IsdG degrade bound heme 10fold more rapidly than with the chemical reductant ascorbic acid. The major heme degradation products are 5-oxo-delta-bilirubin and 15-oxo-beta-bilirubin, i.e. staphylobilins; Staphylococcus aureus [Loutet 2013]
- protoheme + 4 AH2 + 4 O2 -> 5-oxo-delta-bilirubin + Fe2+ + CO + 4 A + 4 H2O oxidoreductase IruO, gene name NWMN2274, is the likely in vivo reductant required for heme degradation by Staphylococcus aureus. In the presence of NADPH and IruO, either IsdI or IsdG degrade bound heme 10fold more rapidly than with the chemical reductant ascorbic acid. The major heme degradation products are 5-oxo-delta-bilirubin and 15-oxo-beta-bilirubin, i.e. staphylobilins; Staphylococcus aureus N315 [Loutet 2013]
- protoheme + 4 AH2 + 4 O2 -> 5-oxo-delta-bilirubin + Fe2+ + CO + 4 A + 4 H2O oxidoreductase IruO, gene name thatNWMN2274, is the likely in vivo reductant required for heme degradation by . In the presence of NADPH and IruO, either IsdI or IsdG degrade bound heme 10fold more rapidly than with the chemical reductant ascorbic acid. The major heme degradation products are 5-oxo-delta-bilirubin and 15-oxo-beta-bilirubin, i.e. staphylobilins; Staphylococcus aureus [Loutet 2013]
- protoheme + 4 AH2 + 4 O2 -> 5-oxo-delta-bilirubin + Fe2+ + CO + 4 A + 4 H2O oxidoreductase IruO, gene name thatNWMN2274, is the likely in vivo reductant required for heme degradation by Staphylococcus aureus. In the presence of NADPH and IruO, either IsdI or IsdG degrade bound heme 10fold more rapidly than with the chemical reductant ascorbic acid. The major heme degradation products are 5-oxo-delta-bilirubin and 15-oxo-beta-bilirubin, i.e. staphylobilins; Staphylococcus aureus N315 [Loutet 2013]

Substrates and products:
- an apparent meso-hydroxyheme is a likely common intermediate with the canonical heme oxygenases. Unlike heme oxygenases, this intermediate does not form with added H2O2 nor does it convert to verdoheme and CO. Rather, the next intermediates are a set of formyloxobilin isomers. These convert in separate fast and slow phases to beta-/delta-staphylobilin isomers and formaldehyde; Staphylococcus aureus, Staphylococcus aureus N315 [Streit 2016]
- dissociation equilibrium constants of heme are 1.4 nM and 12.9 nM for isoforms IsdG and IsdI, respectively. Heme dissociation rate constants are 0.022 per s for IsdG and 0.092 per s for IsdI. It is proposed that only IsdG is a member of the heme iron acquisition pathway and IsdI regulates heme homeostasis; Staphylococcus aureus [Conger 2017]
- the primary C1 product of the both isoform IsdG and IsdH is formaldehyde. In the mechanism, one meso carbon atom of the porphyrin ring is liberated primarily as formaldehyde; Staphylococcus aureus [Matsui 2013]
- protoheme + 4 AH2 + 4 O2 -> 15-oxo-beta-bilirubin + Fe2+ + CO + 4 A + 4 H2O (product: heme degradation by IsdG results in the release of free iron and the production of the chromophore staphylobilin, i.e. 5-oxo-delta-bilirubin and 15-oxo-beta-bilirubin); Staphylococcus lugdunensis, Staphylococcus lugdunensis N920143 [Haley 2011]
- protoheme + 4 AH2 + 4 O2 -> 15-oxo-beta-bilirubin + Fe2+ + CO + 4 A + 4 H2O in the presence of NADPH and IruO, either IsdI or IsdG degrade bound heme 10fold more rapidly than with the chemical reductant ascorbic acid. The major heme degradation products are 5-oxo-delta-bilirubin and 15-oxo-beta-bilirubin, i.e. staphylobilins; Staphylococcus aureus, Staphylococcus aureus N315 [Loutet 2013]
- protoheme + 4 AH2 + 4 O2 -> 15-oxo-beta-bilirubin + Fe2+ + CO + 4 A + 4 H2O oxidoreductase IruO, gene name NWMN2274, is the likely in vivo reductant required for heme degradation by Staphylococcus aureus. In the presence of NADPH and IruO, either IsdI or IsdG degrade bound heme 10fold more rapidly than with the chemical reductant ascorbic acid. The major heme degradation products are 5-oxo-delta-bilirubin and 15-oxo-beta-bilirubin, i.e. staphylobilins; Staphylococcus aureus N315 [Loutet 2013]
- protoheme + 4 AH2 + 4 O2 -> 15-oxo-beta-bilirubin + Fe2+ + CO + 4 A + 4 H2O oxidoreductase IruO, gene name thatNWMN2274, is the likely in vivo reductant required for heme degradation by Staphylococcus aureus. In the presence of NADPH and IruO, either IsdI or IsdG degrade bound heme 10fold more rapidly than with the chemical reductant ascorbic acid. The major heme degradation products are 5-oxo-delta-bilirubin and 15-oxo-beta-bilirubin, i.e. staphylobilins; Staphylococcus aureus N315 [Loutet 2013]
- protoheme + 4 AH2 + 4 O2 -> 5-oxo-delta-bilirubin + Fe2+ + CO + 4 A + 4 H2O (product: heme degradation by IsdG results in the release of free iron and the production of the chromophore staphylobilin, i.e. 5-oxo-delta-bilirubin and 15-oxo-beta-bilirubin); Staphylococcus lugdunensis, Staphylococcus lugdunensis N920143 [Haley 2011]
- protoheme + 4 AH2 + 4 O2 -> 5-oxo-delta-bilirubin + Fe2+ + CO + 4 A + 4 H2O in the presence of NADPH and IruO, either IsdI or IsdG degrade bound heme 10fold more rapidly than with the chemical reductant ascorbic acid. The major heme degradation products are 5-oxo-delta-bilirubin and 15-oxo-beta-bilirubin, i.e. staphylobilins; Staphylococcus aureus, Staphylococcus aureus N315 [Loutet 2013]
- protoheme + 4 AH2 + 4 O2 -> 5-oxo-delta-bilirubin + Fe2+ + CO + 4 A + 4 H2O oxidoreductase IruO, gene name NWMN2274, is the likely in vivo reductant required for heme degradation by Staphylococcus aureus. In the presence of NADPH and IruO, either IsdI or IsdG degrade bound heme 10fold more rapidly than with the chemical reductant ascorbic acid. The major heme degradation products are 5-oxo-delta-bilirubin and 15-oxo-beta-bilirubin, i.e. staphylobilins; Staphylococcus aureus N315 [Loutet 2013]
- protoheme + 4 AH2 + 4 O2 -> 5-oxo-delta-bilirubin + Fe2+ + CO + 4 A + 4 H2O oxidoreductase IruO, gene name thatNWMN2274, is the likely in vivo reductant required for heme degradation by Staphylococcus aureus. In the presence of NADPH and IruO, either IsdI or IsdG degrade bound heme 10fold more rapidly than with the chemical reductant ascorbic acid. The major heme degradation products are 5-oxo-delta-bilirubin and 15-oxo-beta-bilirubin, i.e. staphylobilins; Staphylococcus aureus N315 [Loutet 2013]
- protoheme + 4 AH2 + 4 O2 15-oxo-beta-bilirubin + Fe2+ + CO + 4 A + 4 H2O oxidoreductase IruO, gene name NWMN2274, is the likely in vivo reductant required for heme degradation by; products: . In the presence of NADPH and IruO, either IsdI or IsdG degrade bound heme 10fold more rapidly than with the chemical reductant ascorbic acid. The major heme degradation products are 5-oxo-delta-bilirubin and 15-oxo-beta-bilirubin, i.e. staphylobilins; Staphylococcus aureus [Loutet 2013]
- protoheme + 4 AH2 + 4 O2 15-oxo-beta-bilirubin + Fe2+ + CO + 4 A + 4 H2O oxidoreductase IruO, gene name thatNWMN2274, is the likely in vivo reductant required for heme degradation by; products: . In the presence of NADPH and IruO, either IsdI or IsdG degrade bound heme 10fold more rapidly than with the chemical reductant ascorbic acid. The major heme degradation products are 5-oxo-delta-bilirubin and 15-oxo-beta-bilirubin, i.e. staphylobilins; Staphylococcus aureus [Loutet 2013]
- protoheme + 4 AH2 + 4 O2 5-oxo-delta-bilirubin + Fe2+ + CO + 4 A + 4 H2O oxidoreductase IruO, gene name NWMN2274, is the likely in vivo reductant required for heme degradation by; products: . In the presence of NADPH and IruO, either IsdI or IsdG degrade bound heme 10fold more rapidly than with the chemical reductant ascorbic acid. The major heme degradation products are 5-oxo-delta-bilirubin and 15-oxo-beta-bilirubin, i.e. staphylobilins; Staphylococcus aureus [Loutet 2013]
- protoheme + 4 AH2 + 4 O2 5-oxo-delta-bilirubin + Fe2+ + CO + 4 A + 4 H2O oxidoreductase IruO, gene name thatNWMN2274, is the likely in vivo reductant required for heme degradation by; products: . In the presence of NADPH and IruO, either IsdI or IsdG degrade bound heme 10fold more rapidly than with the chemical reductant ascorbic acid. The major heme degradation products are 5-oxo-delta-bilirubin and 15-oxo-beta-bilirubin, i.e. staphylobilins; Staphylococcus aureus [Loutet 2013]
- protoheme + 5 reduced acceptor + 4 O2 -> 15-oxo-beta-bilirubin + Fe2+ + formaldehyde + 5 acceptor + 4 H2O; Staphylococcus aureus, Staphylococcus aureus N315 [Matsui 2013, Streit 2016, Conger 2017]
- protoheme + 5 reduced acceptor + 4 O2 -> 5-oxo-delta-bilirubin + Fe2+ + formaldehyde + 5 acceptor + 4 H2O; Staphylococcus aureus, Staphylococcus aureus N315 [Matsui 2013, Streit 2016, Conger 2017]

Activators (+):
- Iron (isoform IsdG is most abundant under iron-depleted conditions. The presence of heme has no effect on the intracellular abundance of IsdG); Staphylococcus lugdunensis [Haley 2011]

Inhibitors (-):
- azide; Staphylococcus aureus [Lockhart 2015]
- cyanide; Staphylococcus aureus [Lockhart 2015]

Function:
- metabolism (in the absence of heme, isoform IsdG is targeted for degradation by internally coded sequences. A flexible loop near the heme-binding pocket is required for IsdG degradation in the absence of heme. IsdG stability is increased by inhibiting ATPases); Staphylococcus aureus [Reniere 2011]
- physiological function (in the vertebrate host, Staphylococcus aureus fulfills its iron requirement by obtaining heme-iron from host hemoproteins via IsdG- and IsdI-mediated heme degradation. Isoforms IsdG and IsdI are structurally and mechanistically analogous but are differentially regulated by iron and heme availability); Staphylococcus aureus [Reniere 2011]
- physiological function (isoform IsdG-mediated heme catabolism enables the use of heme as a sole source of iron); Staphylococcus lugdunensis [Haley 2011]
- physiological function (isoform IsdI complements the heme utilization deficiency of a Corynebacterium ulcerans heme oxygenase mutant); Staphylococcus aureus [Skaar 2004]
- physiological function (isoforms IsdG and IsdI are both important for Staphylococcus aureus growth on haemin as a sole iron source and are necessary for full Staphylococcus aureus pathogenesis. Strains lacking IsdG, IsdI or both exhibit significantly impaired growth on hemin as a sole iron source when compared with wild-type. Inactivation of IsdG and IsdI in combination does not enhance the hemin utilization defect over that of either individual mutant strain. Overexpression of either IsdG or IsdI complements the loss of both enzymes, and expression of IsdG and IsdI is regulated by iron in a Fur-dependent manner and differentially regulated by iron and hemin); Staphylococcus aureus [Reniere 2008]
- physiological function (isoforms IsdG and IsdI are both important for Staphylococcus aureus growth on haemin as a sole iron source and are necessary for full Staphylococcus aureus pathogenesis. Strains lacking IsdG, IsdI or both exhibit significantly impaired growth on hemin as a sole iron source when compared with wild-type. Inactivation of IsdG and IsdI in combination does not enhance the hemin utilization defect over that of either individual mutant strain. Overexpression of either IsdG or IsdI complements the loss of both enzymes, and expression of IsdG and IsdI is regulated by iron in a Fur-dependent manner and differentially regulated by iron and hemin. Hemin-dependent upregulation of IsdG is occurring post-transcriptionally by enhancing its protein stability); Staphylococcus aureus [Reniere 2008]
- physiological function oxidoreductase IruO, gene name thatNWMN2274, is the likely in vivo reductant required for heme degradation by Staphylococcus aureus. In the presence of NADPH and IruO, either IsdI or IsdG degrade bound heme 10fold more rapidly than with the chemical reductant ascorbic acid Staphylococcus aureus; Staphylococcus aureus [Loutet 2013]

Localisation:
- cytoplasm; Staphylococcus aureus [Skaar 2004, Reniere 2011]

Variants:
- F23A (mutation does not significantly affect heme binding or degradation); Staphylococcus aureus [Wu 2005]
- H77A (mutation abolishes IsdG-mediated heme degradation); Staphylococcus aureus [Wu 2005]
- L17A (mutation does not significantly affect heme binding or degradation); Staphylococcus aureus [Wu 2005]
- M38A (slight reduction of heme degradation, mutation shifts the peak absorbance of the Soret band to 430 nm); Staphylococcus aureus [Wu 2005]
- N7A (inactive); Staphylococcus aureus [Lee 2008]
- N7A (mutation abolishes IsdG-mediated heme degradation); Staphylococcus aureus [Wu 2005]
- S70A (mutation does not significantly affect heme binding or degradation); Staphylococcus aureus [Wu 2005]
- W66A (Trp66 is a conserved heme pocket residue implicated in heme ruffling. Mutant is inactive); Staphylococcus aureus [Ukpabi 2012]
- W66F (Trp66 is a conserved heme pocket residue implicated in heme ruffling. Mutant shows about half of wild-type heme degradation activity); Staphylococcus aureus [Ukpabi 2012]
- W66L (Trp66 is a conserved heme pocket residue implicated in heme ruffling. Mutant is inactive); Staphylococcus aureus [Ukpabi 2012]
- W66Y (Trp66 is a conserved heme pocket residue implicated in heme ruffling. Mutant shows about half of wild-type heme degradation activity); Staphylococcus aureus [Ukpabi 2012]
- W67A (mutation abolishes IsdG-mediated heme degradation); Staphylococcus aureus [Wu 2005]

Subunits:
- x * 12500, recombinant His-tagged protein, SDS-PAGE; Staphylococcus aureus [Skaar 2004]

Molecular weight:
- 12500 Da (x * 12500, recombinant His-tagged protein, SDS-PAGE); Staphylococcus aureus [Skaar 2004]

Crystal structure:
- an optical spectroscopic and density functional theory characterization of azide- and cyanide-inhibited wild type and N7A IsdG. Residue Asn7 perturbs the electronic structure of azide-inhibited, but not cyanide-inhibited, IsdG. The terminal amide of Asn7 is a hydrogen bond donor to the alpha-atom of a distal ligand to heme in IsdG. The Asn7-N3 hydrogen bond influences the orientation of a distal azide ligand with respect to the heme substrate. Asn7-N3 hydrogen bond donation causes the azide ligand to rotate about an axis perpendicular to the porphyrin plane and weakens the pi-donor strength of the azide ligand; Staphylococcus aureus [Lockhart 2015]
- inactive N7A variant of IsdG in complex with Fe3+-protoporphyrin IX, to 1.8 A resolution. The metalloporphyrin is buried into a deep clefts such that the propionic acid forms salt bridges to two Arg residues. His77, a critical residue required for activity, is coordinated to the Fe3+ atom. The bound porphyrin ring forms extensive steric interactions in the binding cleft such that the ring is highly distorted from the plane. This distortion is best described as ruffled and places the beta- and delta-meso carbons proximal to the distal oxygen-binding site. In the IsdG-hemin structure, Fe3+ is pentacoordinate, and the distal side is occluded by the side chain of Ile55; Staphylococcus aureus [Lee 2008]
- isoform IsdI in complex with cobalt protoporphyrin IX, to 1.8 A resolution. The metalloporphyrin is buried into a deep cleft such that the propionic acid forms salt bridges to two Arg residues. His76, a critical residue required for activity, is coordinated to the Co3+ atom. The bound porphyrin ring forms extensive steric interactions in the binding cleft such that the ring is highly distorted from the plane. This distortion is best described as ruffled and places the beta- and delta-meso carbons proximal to the distal oxygen-binding site. in the structure of IsdI-cobalt protoporphyrin IX, the distal side of the cobalt protoporphyrin IX accommodates a chloride ion in a cavity formed through a conformational change in Ile55. The chloride ion participates in a hydrogen bond to the side chain amide of Asn6; Staphylococcus aureus [Lee 2008]
- isoform IsdI in complex with heme, heme ruffling and constrained binding of oxygen is consistent with cleavage of the porphyrin ring at the beta- or delta-meso carbon atoms; Staphylococcus aureus [Reniere 2010]
- mutant W66Y in complex with heme and its cyanide-bound form. Heme binds to the mutant with less heme ruffling than observed for wild-type IsdI. The reduction potential of the variant (-96 mV versus standard hydrogen electrode) is similar to that of wild-type IsdI (-89 mV); Staphylococcus aureus [Ukpabi 2012]
- to 1.5 A resolution. Structure of the enzyme resembles the ferredoxin-like fold and forms a beta-barrel at the dimer interface. Two large pockets found on the outside of the barrel contain the putative active sites; Staphylococcus aureus [Wu 2005]

Cloning:
- expresssion in Escherichia coli, cultures overexpressing isoforms IsdG or IsdI exhibit a bright yellow color; Staphylococcus aureus [Skaar 2004]

Renaturation:
- reconstitution of both isoform IsdG and IsdI with heme at pH 8.0 generates optical absorption spectra containing a Soret band at about 412 nm, and alpha/beta bands at about 567 and 532 nm; Staphylococcus aureus [Skaar 2004]

Names used:
- heme oxygenase (staphylobilin-producing) 1; Staphylococcus aureus [Reniere 2010]
- heme oxygenase (staphylobilin-producing) 2; Staphylococcus aureus [Reniere 2010]
- isdG; Staphylococcus lugdunensis, Staphylococcus aureus [Haley 2011, Lee 2008, Reniere 2010, Reniere 2011, Matsui 2013, Ukpabi 2012, Streit 2016]
- isdI; Staphylococcus aureus [Lee 2008, Reniere 2010, Matsui 2013]

References:
[Haley 2011] Haley, K.P.; Janson, E.M.; Heilbronner, S.; Foster, T.J.; Skaar, E.P. Staphylococcus lugdunensis IsdG liberates iron from host heme (2011), J. Bacteriol., 193, 4749-4757.
[Skaar 2004] Skaar, E.P.; Gaspar, A.H.; Schneewind, O. IsdG and IsdI, heme-degrading enzymes in the cytoplasm of Staphylococcus aureus (2004), J. Biol. Chem., 279, 436-443.
[Wu 2005] Wu, R.; Skaar, E.P.; Zhang, R.; Joachimiak, G.; Gornicki, P.; Schneewind, O.; Joachimiak, A. Staphylococcus aureus IsdG and IsdI, heme-degrading enzymes with structural similarity to monooxygenases (2005), J. Biol. Chem., 280, 2840-2846.
[Lee 2008] Lee, W.C.; Reniere, M.L.; Skaar, E.P.; Murphy, M.E. Ruffling of metalloporphyrins bound to IsdG and IsdI, two heme-degrading enzymes in Staphylococcus aureus (2008), J. Biol. Chem., 283, 30957-30963.
[Loutet 2013] Loutet, S.A.; Kobylarz, M.J.; Chau, C.H.; Murphy, M.E. IruO is a reductase for heme degradation by IsdI and IsdG proteins in Staphylococcus aureus (2013), J. Biol. Chem., 288, 25749-25759.
[Reniere 2008] Reniere, M.L.; Skaar, E.P. Staphylococcus aureus haem oxygenases are differentially regulated by iron and haem (2008), Mol. Microbiol., 69, 1304-1315.
[Reniere 2010] Reniere, M.L.; Ukpabi, G.N.; Harry, S.R.; Stec, D.F.; Krull, R.; Wright, D.W.; Bachmann, B.O.; Murphy, M.E.; Skaar, E.P. The IsdG-family of haem oxygenases degrades haem to a novel chromophore (2010), Mol. Microbiol., 75, 1529-1538.
[Reniere 2011] Reniere, M.L.; Haley, K.P.; Skaar, E.P. The flexible loop of Staphylococcus aureus IsdG is required for its degradation in the absence of heme (2011), Biochemistry, 50, 6730-6737.
[Matsui 2013] Matsui, T.; Nambu, S.; Ono, Y.; Goulding, C.W.; Tsumoto, K.; Ikeda-Saito, M. Heme degradation by Staphylococcus aureus IsdG and IsdI liberates formaldehyde rather than carbon monoxide (2013), Biochemistry, 52, 3025-3027.
[Ukpabi 2012] Ukpabi, G.; Takayama, S.J.; Mauk, A.G.; Murphy, M.E. Inactivation of the heme degrading enzyme IsdI by an active site substitution that diminishes heme ruffling (2012), J. Biol. Chem., 287, 34179-34188.
[Streit 2016] Streit, B.R.; Kant, R.; Tokmina-Lukaszewska, M.; Celis, A.I.; Machovina, M.M.; Skaar, E.P.; Bothner, B.; DuBois, J.L. Time-resolved studies of IsdG protein identify molecular signposts along the non-canonical heme oxygenase pathway (2016), J. Biol. Chem., 291, 862-871.
[Lockhart 2015] Lockhart, C.L.; Conger, M.A.; Pittman, D.S.; Liptak, M.D. Hydrogen bond donation to the heme distal ligand of Staphylococcus aureus IsdG tunes the electronic structure (2015), J. Biol. Inorg. Chem., 20, 757-770.
[Conger 2017] Conger, M.A.; Pokhrel, D.; Liptak, M.D. Tight binding of heme to Staphylococcus aureus IsdG and IsdI precludes design of a competitive inhibitor (2017), Metallomics, 9, 556-563.